Organism: Neonectria sp. DH2
Core enzymes: PKS-NRPS

Genes, in cluster order
- iliE (NeoDH2__000354; NeoDH2_:cds.g354.t1; 422 aa, -): epimerase IliE
- iliA (NeoDH2__000355; NeoDH2_:cds.g355.t1; 4036 aa, -): polyketide synthase-nonribosomal peptide synthetase IliA
- iliB (NeoDH2__000356; NeoDH2_:cds.g356.t1; 381 aa, +): trans-acting enoylreductase IliB
- iliD (NeoDH2__000357; NeoDH2_:cds.g357.t1; 306 aa, -): SAM-dependent Diels-Alderase IliD
- iliC (NeoDH2__000358; NeoDH2_:cds.g358.t1; 505 aa, +): cytochrome P450 monooxygenase IliC

References: PMID 31216742, doi:10.3390/molecules24122267

The cluster makes ilicicolin H (FunBGCs FBGC00275).